HES5 (Homo sapiens): relations recorded in Comparative Toxicogenomics Database
Gene-to-gene relations here were derived automatically, often by joining two papers through a shared chemical. They need not mean that one gene acts on the other.

HES5 has its expression controlled by BMP4 [PMID 34480604]; EGF [PMID 34480604]; FGF1 [PMID 34480604]; FGF2 [PMID 34480604]; FGF9 [PMID 34480604]; HGF [PMID 34480604]; INHBA [PMID 34480604]; NOG [PMID 27188386]; WNT3A [PMID 34480604].
HES5 is affected by 4,4'-sulfonyldiphenol [PMID 31601247, 33476716]; Arsenic Trioxide [PMID 24685274]; CHIR 99021 [PMID 34480604]; Glyphosate [PMID 35485992]; L-ascorbic acid [PMID 34480604]; L-ascorbic acid 2-phosphate [PMID 34480604]; Resveratrol [PMID 23557933]; XAV939 [PMID 34480604]; aflatoxin B1 [PMID 21641981]; all-trans-retinoic acid [PMID 21934132]; antimycin A [PMID 33512557]; arotinoid acid [PMID 34480604]; avobenzone [PMID 31016361]; azoxystrobin [PMID 33512557]; belinostat [PMID 26272509, 27188386]; benzo[a]pyrene [PMID 21871943, 27901495]; bis(2-chloroethyl) sulfide [PMID 25102026]; bis(2-ethylhexyl) phthalate [PMID 31163220]; cadmium atom [PMID 21120746]; cortisol [PMID 34480604]; cytarabine [PMID 21198554]; dorsomorphin [PMID 27188386]; entinostat [PMID 26272509, 27188386]; iron dichloride [PMID 35984750]; mercury dibromide [PMID 26272509, 27188386].
HES5 is affected by methylmercury chloride [PMID 23203475, 28001369]; p-chloromercuribenzoic acid [PMID 26272509, 27188386]; panobinostat [PMID 26272509, 27188386]; paracetamol [PMID 22230336]; phenylmercury acetate [PMID 26272509, 27188386]; picoxystrobin [PMID 33512557]; poly(ethylene) [PMID 23203475]; progesterone [PMID 21540246]; rotenone [PMID 29955902, 33512557]; silicon dioxide [PMID 23806026]; sodium arsenite [PMID 34032870]; tebufenpyrad [PMID 33512557]; thifluzamide [PMID 33512557]; trichostatin A [PMID 15901671, 24935251, 26272509, 27188386]; valproic acid [PMID 15901671, 23179753, 24383497, 25979313, 26272509, 27188386 and 2 more]; vorinostat [PMID 26272509, 27188386].